Reaction: O2 + Linoleoyl-CoA + Reduced acceptor <-> 2 H2O + gamma-Linolenoyl-CoA + Acceptor (SABIO-RK)